Enzyme: ABC-type cystine transporter
EC 7.4.2.12
Class: Translocases > Catalysing the translocation of amino acids and peptides > Linked to the hydrolysis of a nucleoside triphosphate
Systematic name: ATP phosphohydrolase (ABC-type, cystine-importing)
Also called: cystine transporting ATPase; cystine ABC transporter

## Reaction
  (1) ATP + H2O + L-cystine-[cystine-binding protein][side 1] = ADP + phosphate + L-cystine[side 2] + [cystine-binding protein][side 1]
  (2) ATP + H2O + D-cystine-[cystine-binding protein][side 1] = ADP + phosphate + D-cystine[side 2] + [cystine-binding protein][side 1]

## Substrates
  ATP; H2O; L-cystine-[cystine-binding protein][side 1]; D-cystine-[cystine-binding protein][side 1]

## Products
  ADP; phosphate; L-cystine[side 2]; [cystine-binding protein][side 1]; D-cystine[side 2]

## Comment
  ABC-type (ATP-binding cassette-type) transporter, characterized by the presence of two similar ATP-binding domains/proteins and two integral membrane domains/proteins. A bacterial enzyme that interacts with an extracytoplasmic substrate binding protein and mediates the high affinity import of trace cystine. The enzyme from Escherichia coli K-12 can import both isomers of cystine and a variety of related molecules including djenkolate, lanthionine, diaminopimelate and homocystine.

## History
  EC 7.4.2.12 created 2019

## References
  Berger EA and Heppel LA. A binding protein involved in the transport of cystine and diaminopimelic acid in Escherichia coli. J Biol Chem 247:7684-94 (1972) PMID:4564569
  Chonoles Imlay KR et al. Physiological Roles and Adverse Effects of the Two Cystine Importers of Escherichia coli. J Bacteriol 197:3629-44 (2015) PMID:26350134
